LORICRIN: pathway-derived functional interactions
Reactome functional interaction network. Organism: Homo sapiens.

- LORICRIN is acted on by [catalysis] CASP14.
- LORICRIN is functionally linked, without direction, to [same complex, shared input] CDSN, CSTA, EVPL, IVL, LCE1A, LCE3D, PI3, PPL, RPTN, SPRR1A, SPRR1B, SPRR2A, SPRR2B, SPRR2D, SPRR2E, SPRR2F, SPRR2G, SPRR3, TCHH, TGM1.